Curated chemical-gene interactions, Comparative Toxicogenomics Database
Organism: Homo sapiens

The compound results in decreased expression of protein:
- BCL2L1, CASP3, CASP7, PRDX1, TP53, TXN (PMID 29992829)
- CD83, CD86 (PMID 27783115)
- CTSD, TFF1 (PMID 11110848)
- EGFR, VIM (PMID 18025290)
- AHR (PMID 37217010)
- BCL2 (PMID 33118390)
- MUC1 (PMID 15027113)

The compound results in decreased expression of:
- ABCB1, BCL2, BCL2L1, BIRC5, CCND1, CCNE1, CDK2, CDK4, CDK6, CFLAR, XIAP (PMID 16082211)

The compound results in increased expression of mRNA:
- AHR, CDKN1A (PMID 17311112)
- BRCA1, BRCA2 (PMID 16434996)
- CYP1A1, CYP1B1 (PMID 15890477)
- IL6, PLAU (PMID 18025290)
- ABCG2 (PMID 17077187)
- CYP1A2 (PMID 28357125)
- NQO1 (PMID 32070777)

The compound results in increased expression of protein:
- BAX, BCL2L11, FOXO3 (PMID 33118390)
- BRCA1 (PMID 11110848)
- BRCA2 (PMID 16434996)
- CCR5 (PMID 27783115)
- CDKN1B (PMID 34085558)
- CYP1A1 (PMID 15890477)
- JUN (PMID 29992829)

The compound results in decreased activity of protein:
- AR, NFE2L2, SP1 (PMID 16082211)
- CYP2A6, CYP2E1 (PMID 17582584)
- NFKB1, RELA (PMID 15811958)
- CDK2 (PMID 15611077)

The compound results in increased expression of:
- BAX, CDKN1A, CDKN1B, CDKN2B (PMID 16082211)
- GDF15 (PMID 15670751)

The compound results in increased activity of protein:
- CASP3, CASP9 (PMID 16082211)
- HSF1 (PMID 34170685)
- NR1I3 (PMID 28927721)

The compound results in increased cleavage of protein:
- CASP3, CASP7, CASP9, PARP1 (PMID 33118390)

The compound affects the localization of protein:
- CCNE1, CDK2 (PMID 15611077)
- CYCS (PMID 16082211)

The compound analog results in decreased activity of protein:
- CDK4, CDK6 (PMID 20570586)
- CDK2 (PMID 18023427)

The compound analog results in increased expression of protein:
- CDK4, CDKN1A, CDKN1B (PMID 20570586)

The compound results in decreased expression of mRNA:
- PTGS2, RELA (PMID 32070777)
- MUC1 (PMID 15027113)

The compound results in decreased phosphorylation of protein:
- AKT1 (PMID 33118390)
- YWHAQ (PMID 29992829)

The compound analog results in decreased expression of protein:
- CDK6, ESR1 (PMID 20570586)

The compound results in increased phosphorylation of protein:
- MAPK1, MAPK3 (PMID 33118390)

The compound analog results in decreased activity of promoter:
- CDK6 (PMID 18023427)

The compound analog results in decreased expression of mRNA:
- CDK6 (PMID 18023427)

The compound analog results in increased expression of mRNA:
- CDK6 (PMID 20570586)

Interactions in context:
- ARNT protein affects the reaction [the compound results in decreased expression of AHR protein] (PMID 37217010)
- the compound binds to and results in increased activity of AHR protein (PMID 9407059)
- [the compound co-treated with DDT] results in increased expression of AHR mRNA (PMID 17311112)
- the compound promotes the reaction [AHR protein binds to BRCA1 protein] (PMID 18259752)
- the compound results in decreased expression of and results in decreased phosphorylation of AKT1 protein (PMID 29992829)
- Acetylcysteine inhibits the reaction [the compound results in decreased expression of BCL2 protein] (PMID 33118390)
- the compound inhibits the reaction [TNF protein results in increased expression of BCL2 protein] (PMID 15811958)
- the compound inhibits the reaction [TNF protein results in increased expression of BCL2A1 protein] (PMID 15811958)
- Acetylcysteine inhibits the reaction [the compound results in decreased expression of BCL2L1 protein] (PMID 33118390)
- the compound inhibits the reaction [TNF protein results in increased expression of BIRC2 protein] (PMID 15811958)
- the compound inhibits the reaction [TNF protein results in increased expression of BIRC3 protein] (PMID 15811958)
- the compound inhibits the reaction [TNF protein results in increased expression of BIRC5 protein] (PMID 15811958)
- BRCA1 protein promotes the reaction [the compound inhibits the reaction [Estradiol results in increased activity of ESR1 protein]] (PMID 11110848)
- [the compound co-treated with Genistein] results in increased expression of BRCA1 protein (PMID 16434996)
- [the compound co-treated with Genistein] results in increased expression of BRCA2 protein (PMID 16434996)
- the compound results in decreased expression of and results in increased cleavage of CASP3 protein (PMID 34085558)
- the compound results in increased cleavage of and results in increased activity of CASP3 protein (PMID 20335513)
- the compound results in decreased expression of and results in increased cleavage of CASP7 protein (PMID 34085558)
- the compound results in decreased expression of and results in increased cleavage of CASP9 protein (PMID 34085558)
- the compound results in increased cleavage of and results in increased activity of CASP9 protein (PMID 20335513)
- the compound promotes the reaction [Lipopolysaccharides results in increased expression of CCL1 mRNA] (PMID 27783115)
- the compound inhibits the reaction [TNF protein results in increased expression of CCND1 protein] (PMID 15811958)
- the compound affects the localization of [CDK2 protein binds to CCNE1 protein alternative form] (PMID 15611077)
- the compound promotes the reaction [CDK2 protein binds to CCNE1 protein alternative form] (PMID 15611077)
- [Lipopolysaccharides co-treated with the compound] results in decreased expression of CCR7 protein (PMID 27783115)
- [Lipopolysaccharides co-treated with the compound] results in decreased expression of CD86 protein (PMID 27783115)
- the compound analog inhibits the reaction [SP1 protein binds to CDK6 promoter] (PMID 20570586)
- the compound promotes the reaction [CL 075 results in increased expression of CDX2 mRNA] (PMID 27783115)
- the compound inhibits the reaction [TNF protein results in increased expression of CFLAR protein] (PMID 15811958)
- the compound inhibits the reaction [TNF protein results in increased activity of CHUK protein] (PMID 15811958)
- [the compound co-treated with DDT] results in increased expression of CYP1A1 mRNA (PMID 17311112)
- [the compound co-treated with DDT] results in increased expression of CYP1B1 mRNA (PMID 17311112)
- the compound inhibits the reaction [Estradiol results in increased activity of ESR1 protein] (PMID 11110848, 16434996)
- [the compound co-treated with Resveratrol] results in increased expression of GDF15 (PMID 15670751)
- [the compound co-treated with phenethyl isothiocyanate] results in increased expression of GSTP1 mRNA (PMID 32070777)
- [the compound co-treated with xanthohumol] results in increased expression of GSTP1 mRNA (PMID 32070777)
- the compound inhibits the reaction [TNF protein results in increased activity of IKBKB protein] (PMID 15811958)
- the compound inhibits the reaction [Lipopolysaccharides results in increased expression of IL12A mRNA] (PMID 27783115)
- the compound inhibits the reaction [Poly I-C results in increased expression of IL12A mRNA] (PMID 27783115)
- the compound inhibits the reaction [IL1B protein results in increased activity of NFKB1 protein] (PMID 15811958)
- the compound inhibits the reaction [IL1B protein results in increased activity of RELA protein] (PMID 15811958)
- the compound promotes the reaction [CL 075 results in increased expression of IL1B mRNA] (PMID 27783115)
- the compound promotes the reaction [Lipopolysaccharides results in increased expression of IL1B mRNA] (PMID 27783115)
- Acetylcysteine inhibits the reaction [the compound results in decreased expression of and results in increased phosphorylation of MAP3K5 protein] (PMID 33118390)
- the compound results in decreased expression of and results in increased phosphorylation of MAP3K5 protein (PMID 33118390)
- the compound inhibits the reaction [TNF protein results in increased expression of MMP9 protein] (PMID 15811958)
- [the compound co-treated with phenethyl isothiocyanate] results in increased expression of NFE2L2 mRNA (PMID 32070777)
- [the compound co-treated with phenethyl isothiocyanate] results in decreased expression of NFKB1 mRNA (PMID 32070777)
- the compound inhibits the reaction [Lipopolysaccharides results in increased activity of NFKB1 protein] (PMID 15811958)
- the compound inhibits the reaction [Tetradecanoylphorbol Acetate results in increased activity of NFKB1 protein] (PMID 15811958)
- the compound inhibits the reaction [TNF protein results in increased activity of NFKB1 protein] (PMID 15811958)
- the compound inhibits the reaction [TNF protein results in increased degradation of NFKBIA protein] (PMID 15811958)
- the compound inhibits the reaction [TNF protein results in increased phosphorylation of NFKBIA protein] (PMID 15811958)
- the compound inhibits the reaction [TNF protein results in increased ubiquitination of NFKBIA protein] (PMID 15811958)
- [the compound co-treated with phenethyl isothiocyanate] results in increased expression of NQO1 mRNA (PMID 32070777)
- [the compound co-treated with Resveratrol] results in increased expression of NQO1 mRNA (PMID 32070777)
- [the compound co-treated with xanthohumol] results in increased expression of NQO1 mRNA (PMID 32070777)
- Acetylcysteine inhibits the reaction [the compound results in increased cleavage of PARP1 protein] (PMID 33118390)
- the compound promotes the reaction [TNF protein results in increased cleavage of PARP1 protein] (PMID 15811958)
- the compound results in decreased expression of and results in increased cleavage of PARP1 protein (PMID 29992829, 34085558)
- Acetylcysteine inhibits the reaction [the compound results in decreased expression of PRDX1 protein] (PMID 33118390)
- the compound inhibits the reaction [TNF protein results in increased expression of PTGS2 protein] (PMID 15811958)
- [phenethyl isothiocyanate co-treated with the compound] results in decreased expression of PTGS2 mRNA (PMID 32070777)
- [Resveratrol co-treated with the compound] results in decreased expression of PTGS2 mRNA (PMID 32070777)
- [xanthohumol co-treated with the compound] results in decreased expression of PTGS2 mRNA (PMID 32070777)
- [the compound co-treated with phenethyl isothiocyanate] results in decreased activity of RELA protein (PMID 32070777)
- [the compound co-treated with phenethyl isothiocyanate] results in decreased expression of RELA mRNA (PMID 32070777)
- [the compound co-treated with Resveratrol] results in decreased expression of RELA mRNA (PMID 32070777)
- [the compound co-treated with xanthohumol] results in decreased activity of RELA protein (PMID 32070777)
- [the compound co-treated with xanthohumol] results in decreased expression of RELA mRNA (PMID 32070777)
- the compound inhibits the reaction [Lipopolysaccharides results in increased activity of RELA protein] (PMID 15811958)
- the compound inhibits the reaction [Tetradecanoylphorbol Acetate results in increased activity of RELA protein] (PMID 15811958)
- the compound inhibits the reaction [TNF protein affects the localization of RELA protein] (PMID 15811958)
- the compound inhibits the reaction [TNF protein results in increased activity of RELA protein] (PMID 15811958)
- the compound inhibits the reaction [TNF protein results in increased expression of TRAF1 protein] (PMID 15811958)
- the compound inhibits the reaction [TNF protein results in increased expression of XIAP protein] (PMID 15811958)
- the compound results in increased expression of and results in increased phosphorylation of TP53 protein (PMID 34085558)
- Acetylcysteine inhibits the reaction [the compound results in decreased expression of TXN protein] (PMID 33118390)

Effects on cell and tissue processes:
- Acetylcysteine inhibits the reaction [the compound results in increased apoptotic process], in Lung, Cell Line, Tumor (PMID 33118390)
- the compound results in increased apoptotic process, in Hepatocytes, Cell Line, Tumor (PMID 29992829)
- the compound results in increased apoptotic process, in Colon, Cell Line, Tumor (PMID 34085558)
- the compound results in increased apoptotic process, in Lung, Cell Line, Tumor (PMID 33118390)
- the compound analog results in decreased cell cycle, in Breast, Cell Line, Tumor (PMID 18023427)
- the compound results in decreased cell cycle, in Mammary Glands, Human, Cell Line, Tumor (PMID 15611077)
- the compound results in decreased cell cycle, in Breast, Cell Line, Tumor (PMID 18023427)
- the compound analog results in decreased cell population proliferation, in Breast, Cell Line, Tumor (PMID 18023427)
- the compound results in decreased cell population proliferation, in Breast, Cell Line, Tumor (PMID 18023427)
- the compound results in decreased cell population proliferation, in Colon, Cell Line, Tumor (PMID 34085558)
- the compound results in decreased cell population proliferation, in Lung, Cell Line, Tumor (PMID 33118390)
- Acetylcysteine inhibits the reaction [the compound results in decreased cellular metabolic process], in Colon, Cell Line, Tumor (PMID 34085558)
- Acetylcysteine inhibits the reaction [the compound results in decreased cellular metabolic process], in Lung, Cell Line, Tumor (PMID 33118390)
- [the compound co-treated with phenethyl isothiocyanate] results in decreased cellular metabolic process, in Pancreas, Cell Line, Tumor (PMID 32070777)
- [the compound co-treated with Resveratrol] results in decreased cellular metabolic process, in Pancreas, Cell Line, Tumor (PMID 32070777)
- the compound results in decreased cellular metabolic process, in Hepatocytes, Cell Line, Tumor (PMID 29992829)
- the compound results in decreased cellular metabolic process, in Colon, Cell Line, Tumor (PMID 34085558)
- the compound results in decreased cellular metabolic process, in Lung, Cell Line, Tumor (PMID 33118390)
- Ascorbic Acid affects the reaction [the compound affects the reaction [N-nitrosopiperidine results in increased cellular response to DNA damage stimulus]], in Hep G2 Cells (PMID 17582584)
- Ascorbic Acid promotes the reaction [the compound inhibits the reaction [dibutylnitrosamine results in increased cellular response to DNA damage stimulus]], in Hep G2 Cells (PMID 17582584)
- the compound affects the reaction [N-nitrosopiperidine results in increased cellular response to DNA damage stimulus], in Hep G2 Cells (PMID 17582584)
- the compound inhibits the reaction [dibutylnitrosamine results in increased cellular response to DNA damage stimulus], in Hep G2 Cells (PMID 17582584)
- the compound results in increased cellular response to DNA damage stimulus, in Hepatocytes, Cell Line, Tumor (PMID 29992829)
- the compound results in increased DNA catabolic process, endonucleolytic, in Colon, Cell Line, Tumor (PMID 34085558)
- the compound results in increased DNA catabolic process, endonucleolytic, in Lung, Cell Line, Tumor (PMID 33118390)
- [the compound affects mitotic cell cycle process] which affects G0 to G1 transition, in Lung, Cell Line, Tumor (PMID 33118390)
- [the compound affects mitotic cell cycle process] which results in decreased G0 to G1 transition, in Pancreas, Cell Line, Tumor (PMID 32070777)
- [the compound affects mitotic cell cycle process] which results in increased G0 to G1 transition, in Colon, Cell Line, Tumor (PMID 34085558)
- [the compound affects mitotic cell cycle process] which results in increased G2/M transition of mitotic cell cycle, in Pancreas, Cell Line, Tumor (PMID 32070777)
- the compound affects mitotic cell cycle process, in Pancreas, Cell Line, Tumor (PMID 32070777)
- the compound affects mitotic cell cycle process, in Colon, Cell Line, Tumor (PMID 34085558)
- the compound affects mitotic cell cycle process, in Lung, Cell Line, Tumor (PMID 33118390)
- [Benzoates analog results in increased susceptibility to the compound] which results in increased negative regulation of cell population proliferation, in Myeloid Cells, Cell Line, Tumor (PMID 29472718)
- Acetylcysteine inhibits the reaction [[the compound affects reactive oxygen species metabolic process] which results in increased abundance of Reactive Oxygen Species], in Lung, Cell Line, Tumor (PMID 33118390)
- Acetylcysteine inhibits the reaction [[the compound results in increased reactive oxygen species metabolic process] which results in increased abundance of Reactive Oxygen Species], in Colon, Cell Line, Tumor, Intracellular Space (PMID 34085558)
- the compound affects reactive oxygen species metabolic process, in Lung, Cell Line, Tumor (PMID 33118390)
- [the compound affects reactive oxygen species metabolic process] which results in increased abundance of Reactive Oxygen Species, in Lung, Cell Line, Tumor (PMID 33118390)
- the compound results in increased reactive oxygen species metabolic process, in Colon, Cell Line, Tumor (PMID 34085558)
- [the compound results in increased reactive oxygen species metabolic process] which results in increased abundance of Reactive Oxygen Species, in Colon, Cell Line, Tumor, Intracellular Space (PMID 34085558)
- the compound results in decreased wound healing, spreading of cells, in Colon, Cell Line, Tumor (PMID 34085558)

Compound: indole-3-carbinol (MeSH C016517)
